Schematic drawing of glucose metabolism via pyruvate in neurons (left-N) and astrocytes (right-A) and of glutamine-glutamate (GABA) cycling
Integration between Glycolysis and Glutamate-Glutamine Cycle Flux May Explain Preferential Glycolytic Increase during Brain Activation, Requiring Glutamate. Leif Hertz, et al. Front Integr Neurosci. 2017;11:18. PMC5574930, F3

Schematic drawing of glucose metabolism via pyruvate in neurons (left-N) and astrocytes (right-A) and of glutamine-glutamate (GABA) cycling. One molecule glucose is metabolized by glycolysis in the cytosol to two molecules of pyruvate in a complex and strictly regulated pathway, where one oxidative process requires transfer of reducing equivalents to the mitochondria by the malate-aspartate shuttle (MAS). In both neurons and astrocytes pyruvate metabolism via acetyl Coenzyme A (ac.CoA) leads to formation of citrate by condensation with pre-existing oxaloacetate (OAA) in the tricarboxylic acid cycle (TCA), an end result of the previous turn of the cycle. Citrate oxidation in the TCA cycle includes two decarboxylations, leading to production of large amounts of energy (ATP) in the electron transport chain and at the end of the cycle to the re-formation of OAA which enables another turn of the cycle. Pyruvate carboxylation, which is active in astrocytes, but absent in neurons, creates a new molecule of OAA, which after condensation with ac.CoA, derived from a second molecule of pyruvate, forms a new molecule of citrate. This allows utilization of a TCA cycle constituent for glutamate formation and export to neurons in the glutamate-glutamine cycle. The formation of the two molecules of pyruvate requires use of glucose and contributes to the association between the glutamate-glutamine cycle shown in Figure and to activation-induced preferential glycolysis. However, only about 25% of the glutamate/glutamine carried in the cycle is normally newly synthesized, although synthesis can increase during intense stimulation. For glutamate synthesis α-ketoglutarate (αKG), an intermediate of the TCA cycle, is formed from citrate via isocitrate, and the single decarboxylation which is involved reduces but does not abolish the effect on preferential glycolysis, because two decarboxylations occur in the full TCA cycle. αKG can leave the cycle to form glutamate (glu), catalyzed by aspartate aminotransferase. Further metabolism by the cytosolic and astrocyte-specific enzyme glutamine synthetase leads to the formation of glutamine (gln). In glutamatergic neurons all glutamate formed by deamidation of glutamine, shown in red, enters the mitochondria (mit) and is returned to the cytosol in a complex process, which requires simultaneous glucose metabolism, as illustrated in Figure . This requirement may explain about one half of the association of the cycle with glucose utilization and must be a major contributor to activation-induced preferential glycolysis. It is followed by accumulation of glutamate into vesicles, also shown in red, which to a major extent uses glycolytically derived ATP. In GABAergic neurons the pathway via mitochondria is only used for some glutamate, from which GABA is formed, whereas the remainder enters the cytosol directly. Released glutamate acts on glutamate receptors to cause neuronal stimulation, accompanied by K+ release and subsequent re-uptake initially in astrocytes and subsequently neurons. At least the astrocytic uptake partly depends upon glycolytically derived energy (see Figures ), which may contribute substantially to activation-induced preferential increase in glycolysis. Extracellular glutamate is almost quantitatively re-accumulated in astrocytes, together with at least part of the released GABA [upper line of the glutamine–glutamate/GABA cycle (glu–gln cycle)] and re-accumulated in the astrocytic cytosol. Here, about 75% is converted to glutamine and re-enters the glutamine–glutamate/GABA cycle. The remaining ~25% is oxidatively degraded, via one of two partly different pathways. In both αKG is reconverted to malate. In one malate exits to the cytosol, is decarboxylated by cytosolic malic enzyme to pyruvate, which is oxidized in the TCA cycle via ac.CoA. Oxidation of glutamate and glutamate-derived pyruvate may explain part of the post-stimulatory increase in oxidative metabolism relative to glycolysis observed by Madsen et al. (). In the other malate does not exit the TCA cycle but may be further metabolized to αKG after condensation with ac.CoA, allowing re-synthesis of another molecule of glutamate from only one molecule pyruvate. In either case the degraded glutamate must be replaced by a quantitatively similar production of glutamate from glucose, in the first case by complete de novo synthesis from one molecule glucose, in the second from one half of a glucose molecule. Modified from Hertz and Rothman () with permission.
